Reaction catalysed:
- beta-D-mannopyranosyl-(1->2)-D-mannopyranose + phosphate = alpha-D-mannose 1-phosphate + D-mannose
Rhea reactions: beta-D-mannopyranosyl-(1->2)-D-mannopyranose + phosphate = alpha-D-mannose 1-phosphate + D-mannose (RHEA:49404)
Pathways recorded on its proteins:
- Nucleotide-sugar biosynthesis; GDP-alpha-D-mannose biosynthesis (1)

Swiss-Prot proteins (2 in 2 organisms):
- Listeria innocua serovar 6a (strain ATCC BAA-680 / CLIP 11262): lin0857 (Q92DF6)
- Thermoanaerobacter sp. (strain X514): Teth514_1789 (B0K2C3)

This is EC 2.4.1.339, beta-1,2-mannobiose phosphorylase.
Class: Transferases (EC 2.-.-.-) > Glycosyltransferases (EC 2.4.-.-) > Hexosyltransferases (EC 2.4.1.-)
Comments:
- The enzyme, originally characterized from the thermophilic anaerobic bacterium Thermoanaerobacter sp. X514, catalyzes a reversible reaction. cf. EC 2.4.1.340.
